Organism: Homo sapiens
EC: 1.14.14.24
Location: Peripheral membrane protein; Peripheral membrane protein; Endoplasmic reticulum membrane; Microsome membrane
General function: Involved in monooxygenase activity
Specific function: Has a D-25-hydroxylase activity on both forms of vitamin D, vitamin D(2) and D(3).
Domains: p450 (PF00067)

Reactions:
reaction R03611 (experimental data)

Associated metabolites:
Calcium; Heme; NADP; NADPH; Vitamin D3 (PMID 16886665, 8809353, 20619365, 15353333); Ergocalciferol (PMID 17223345, 17607662, 16516540); Oxygen; Calcidiol; Water; Hydrogen Ion; VITAMIN D2; Doxercalciferol

Pathways:
Steroid biosynthesis (map00100)

Gene Ontology:
Biological process: response to cesium ion; response to ionizing radiation; vitamin D metabolic process; xenobiotic metabolic process
Cellular component: endoplasmic reticulum membrane
Function: cation binding; electron carrier activity; iron ion binding; monooxygenase activity; heme binding; oxidoreductase activity; ion binding; metal ion binding; binding; transition metal ion binding; catalytic activity
Molecular function: vitamin D3 25-hydroxylase activity; electron carrier activity; iron ion binding; monooxygenase activity; heme binding; oxidoreductase activity, acting on paired donors, with incorporation or reduction of molecular oxygen
Process: metabolic process; oxidation reduction

References:
PMID 15489334, PMID 12867411, PMID 15465040, PMID 18511070, PMID 15128933

Protein: Vitamin D 25-hydroxylase (gene CYP2R1, UniProt Q6VVX0, HMDBP02676, locus 11p15.2); also called Cytochrome P450 2R1